Testosterone acetate (cpd01936) in ModelSEED biochemistry

formula C21H30O3, charge 0, mass 330.0; SMILES CC(=O)O[C@H]1CC[C@H]2[C@@H]3CC=C4CC(=O)CC[C@]4(C)[C@H]3CC[C@]12C; InChIKey XKXZAQVGNFHXOT-PXQJOHHUSA-N

Synonyms: 17beta-acetoxy-4-androsten-3-one; 17beta-acetoxy-Delta(4)-androstan-3-one; 17beta-hydroxyandrost-4-en-3-one acetate; 3-oxoandrost-4-en-17beta-yl acetate; testosterone 17-acetate

KEGG C03027; MetaCyc CPD-271; ChEBI 16524

Formed in:
- NADPH + O2 + H+ + Progesterone => H2O + NADP + Testosterone acetate (rxn01585, EC 1.14.13.54)
- O2 + Progesterone + AH2 <=> H2O + Testosterone acetate + A (rxn06129, EC 1.14.99.4)
- O2 + Progesterone + Donor-H2 <=> H2O + Testosterone acetate + Acceptor (rxn20615, EC 1.14.99.4)
- O2 + 2 H+ + Progesterone + Donor-H2 <=> H2O + Testosterone acetate + Sulfur-Acceptors (rxn48724)